MNXR191047: Fatty acyl CoA synthase n C100CoA

Reaction: decanoyl-CoA + CO2 + 2 NADP(+) + CoA + H2O = octanoyl-CoA + malonyl-CoA + 3 H(+) + 2 NADPH
Mass and charge balanced.
EC numbers: 2.3.1.86 (fatty-acyl-CoA synthase system)

The same reaction in each source database:
- BiGG FAS100COA (Fatty acyl CoA synthase n C100CoA): CO2 CO2 + Coenzyme A + Decanoyl-CoA (n-C10:0CoA) + H2O H2O + 2 Nicotinamide adenine dinucleotide phosphate = 3 H+ + Malonyl CoA C24H33N7O19P3S + 2 Nicotinamide adenine dinucleotide phosphate - reduced + Octanoyl-CoA (n-C8:0CoA)
- ModelSEED rxn09441 (fatty acyl-CoA synthase (n-C10:0CoA); FAS100COA): 2 NADPH + 3 H+ + Malonyl-CoA + Octanoyl-CoA = H2O + 2 NADP + CoA + CO2 + Decanoyl-CoA
- VMH FAS100COA: 3 h + 2 Nicotinamide adenine dinucleotide phosphate - reduced + Octanoyl-CoA (n-C8:0CoA) + Malonyl-CoA => Water + 2 Nicotinamide adenine dinucleotide phosphate + Carbon dioxide + Coenzyme A + Decanoyl-CoA (n-C10:0CoA)
